PhzO-catalyzed conversion of PCA to 2-OH-PHZ and 3,4-OH-PCA
Flavin-dependent monooxygenases as versatile biocatalysts in biomanufacturing: mechanisms, engineering, and applications. Yong Li, et al. Biotechnol Biofuels Bioprod. 2026;19(NA). PMC13173928, F8

A PhzO-catalyzed conversion of PCA to 2-OH-PHZ and 3,4-OH-PCA. B Cooperative catalysis of the flavin monooxygenase SorC and the oxidase SorD in sorbicillinoid biosynthesis. C S-alkylcysteine recycling pathway in Bacillus subtilis
